Pathway: 7-cyano-7-deazaguanine biosynthesis
Organism: Cronobacter sakazakii (strain ATCC BAA-894) (Enterobacter sakazakii)

Class: Purine metabolism

Member: 7-cyano-7-deazaguanine synthase, gene queC (ESA_02853), UniProt A7MFJ8, EC 6.3.4.20
  7-carboxy-7-carbaguanine + NH4(+) + 2 ATP => 7-cyano-7-carbaguanine + 2 AMP + 2 diphosphate + 2 H(+) [RHEA:27982]
  7-carboxy-7-carbaguanine + ATP + H(+) => 7-carboxyadenylyl-7-carbaguanine + diphosphate [RHEA:85175]
  7-carboxyadenylyl-7-carbaguanine + NH4(+) => 7-amido-7-carbaguanine + AMP + 2 H(+) [RHEA:85179]
  7-amido-7-carbaguanine + ATP => 7-iminomethyladenylyl-7-carbaguanine + diphosphate [RHEA:85183]
  7-iminomethyladenylyl-7-carbaguanine => 7-cyano-7-carbaguanine + AMP + H(+) [RHEA:85187]
  Cofactors: Zn(2+)
  Function: Catalyzes the ATP-dependent conversion of 7-carboxy-7-deazaguanine (CDG) to 7-cyano-7-deazaguanine (preQ(0)).
  Evidence for the pathway: by sequence model
